Relations of Homo sapiens MIA2-AS1 in Comparative Toxicogenomics Database, through Pathway Commons

MIA2-AS1 is affected by fulvestrant [PMID 31601247]; gold molecular entity [PMID 34973136]; titanium dioxide [PMID 34973136].